NuA3 histone acetyltransferase complex
Organism: Saccharomyces cerevisiae S288C
Complex Portal accession: CPX-1810
Also called: NuA3 complex

Acetylates Histone H3 on Lys-14 of the mature histone protein, resulting in transcription elongation. Histone H3 methylation leads to the recruitment of NuA3 to nucleosomes, via binding of the Yng1 subunit.

Gene Ontology: histone acetyltransferase activity (GO:0004402); NuA3a histone acetyltransferase complex (GO:1990467); transcription, DNA-templated (GO:0006351); nucleus (GO:0005634)

Components:
1. zinc(2+) (CHEBI:29105)
2. SAS3 (Histone acetyltransferase SAS3, UniProt P34218)
3. TAF14 (Transcription initiation factor TFIID subunit 14, UniProt P35189)
4. EAF6 (Chromatin modification-related protein EAF6, UniProt P47128)
5. YNG1 (Protein YNG1, UniProt Q08465)
6. NTO1 (NuA3 HAT complex component NTO1, UniProt Q12311)

EC: 2.3.1.48
Rhea reactions: RHEA:45948
Evidence: physical interaction evidence used in manual assertion (ECO:0000353); intact:EBI-2567061